MNXR155232: Cholate transport via proton antiport

Reaction: PMF (MNXM01) [side 1] + cholate (MNXM1371683) [side 2] = PMF (MNXM01) [side 2] + cholate (MNXM1371683) [side 1]
Mass and charge balanced. Transport between compartments.

The same reaction in each source database:
- BiGG CHOLATEtpp (Cholate transport via proton antiport): H+ [cytosol] + Cholate c [periplasm] = H+ [periplasm] + Cholate c [cytosol]
- MetaCyc TRANS-RXN0-588 (cholate:proton antiport): cholate [inside] + H+ [outside] <=> H+ [inside] + cholate [outside]
